Pathway figure: Pathologic mechanism underlying mitochondrial dysfunction in hepatocellular carcinoma cells
Paper: Targeting mitochondrial dysfunction to intervene in liver cancer. Maomao Li, et al. Cancer Biol Med. 2025 Oct 15;22(10). PMC12533757, F4
Possible Homo sapiens genes, matched automatically to the figure's text: MT-CYB, MT-CO3, MT-CO2, MT-CO1, MT-ND2, MT-ND5, MT-ND3, MT-ND6, MT-ND4, MT-ND1, MFN2, OPTN, CAT, SOD1, MCU, FES, SOD2, BNIP3, BAX, FUNDC1, DIABLO, LETM1, GLS

Caption: The pathologic mechanism underlying mitochondrial dysfunction in hepatocellular carcinoma cells. This figure illustrates four parallel mechanisms (A–D), where each sub-step is numbered (1–15) to correspond to the signaling events and processes in the diagram. (A) Abnormal mitophagy and mitochondrial outer membrane permeability involves steps 1–3, as follows: 1. Ubiquitin-dependent mitophagy (PINK1/Parkin pathway). When mitochondrial function is impaired (e.g., loss of membrane potential), PINK1 accumulates on the OMM and undergoes autophosphorylation, thereby activating Parkin. Activated Parkin mediates ubiquitination of OMM proteins, such as MFN2 and NIX. The ubiquitinated mitochondria are then recognized by autophagic adaptor proteins (P62, NDP52, and OPTN), which bind to ubiquitin chains via ubiquitin-binding domains and interact with LC3 to promote autophagosome formation and encapsulation. Finally, the encapsulated mitochondria fuse with lysosomes to complete degradation. 2. Ubiquitin-independent mitophagy (BNIP3/NIX and FUNDC1 pathways). Under hypoxia or ROS stress, the OMM proteins (BNIP3 and NIX) directly interact with LC3 to induce mitophagy, cooperating with the PINK1/Parkin pathway to maintain mitochondrial quality. Loss of FUNDC1 leads to the accumulation of damaged mitochondria, activates inflammasomes, and triggers the release of pro-inflammatory cytokines (e.g., IL-1β and IL-18), exacerbating the hepatic inflammatory microenvironment. 3. Abnormal MOMP. In hepatocellular carcinoma cells, there is an imbalance between pro- and anti-apoptotic protein systems. Specifically, anti-apoptotic proteins, such as Bcl-2 and Bcl-xL, are highly expressed due to gene amplification and transcriptional upregulation, while pro-apoptotic proteins, such as Bax and Bak, lose function due to promoter methylation or accelerated degradation. This process leads to a “closing tendency” of MOMP, making MOMP difficult to open normally to initiate apoptosis. Cytochrome c in the mitochondrial intermembrane space can still be released through non-classical pores mediated by Bax/Bak, activating the caspase cascade. However, hepatocellular carcinoma cells inhibit this process by upregulating anti-apoptotic mechanisms. Meanwhile, impaired MOMP results in the loss of ΔΨm, which further reduces ATP synthesis and promotes ROS accumulation, forming a vicious cycle. (B) Cascade amplification of mitochondrial oxidative stress involves steps 4–8, as follows: 4. Activation of NADPH oxidase. The NADPH oxidase complex is activated by oncogenic signals in hepatocellular carcinoma cells. The NADPH oxidase complex uses cytoplasmic NADPH as an electron donor to catalyze the generation of O2− from O2. In addition, NADPH is converted into NADP+ and H+. O2− is further converted into H2O2, which diffuses into the cytoplasm and initiates oxidative stress. 5. ROS generation mediated by the respiratory chain. O2− is one of the major ROS in mitochondrial oxidative stress. Mutations in mitochondrial DNA (mtDNA) or functional defects in respiratory chain complexes (I and III) lead to electron leakage, which combines with O2 to form O2−. A decrease in ΔΨm exacerbates electron transport blockage, further promoting ROS production, accompanied by a reduction in ATP synthesis. 6. Inactivation of antioxidant systems. The enzymatic antioxidant system is the main way to scavenge ROS in cells. Cytoplasmic SOD1 and mitochondrial matrix SOD2 convert O2− into H2O2 in normal hepatocytes, which is then degraded into non-toxic water by CAT, GPX, and PRDX. However, the above antioxidant enzymes are downregulated due to epigenetic silencing or accelerated degradation in hepatocellular carcinoma cells, leading to ROS accumulation. 7. Vicious cycle of ONOO−. Excessive O2− reacts rapidly with NO to generate ONOO−, driving the excessive accumulation of ONOO−. As a highly oxidizing RNS, excessive ONOO− exacerbates mitochondrial dysfunction through oxidative and nitrosative modifications of key mitochondrial molecules, such as irreversible damage to respiratory chain complexes, destruction of mitochondrial membrane structure, and damage to mtDNA. 8. Fe-S damage. O2− and other ROS directly oxidize iron-sulfur clusters, leading to the release of Fe2+. Free Fe2+ reacts with H2O2 via the Fenton reaction (Fe2+ + H2O2 → •OH + OH−) to generate highly reactive •OH, which further damage Fe-S clusters and mitochondrial structures. This process establishes a self-perpetuating cycle (“ROS accumulation → Fe-S cluster damage → Fe2+ release → more ROS generation”). (C) Adaptive changes in mitochondrial metabolic reprogramming involve steps 9–11, as follows: 9. Enhanced glucose transport. Glucose transport relies on the GLUTs family, with GLUT1 and GLUT2 being the main transporters. In the context of mitochondrial dysfunction, the abnormal enhancement of glucose transport primarily depends on the high expression and increased membrane localization of GLUT1. This compensatory mechanism not only represents adaptation of the cell to mitochondrial energy production defects but also serves as the metabolic basis for maintaining malignant proliferation, invasion, and metastasis. 10. Hyperactive FAO. LCFAs are activated in the cytoplasm by ACS to form acyl-CoA. Through the carnitine shuttle system (CPT1 catalyzes the combination of acyl-CoA and carnitine to generate acylcarnitine → CACT mediates trans-inner membrane transport → CPT2 regenerates acyl-CoA), acyl-CoA enters the mitochondrial matrix. Acyl-CoQ is then degraded via FAO to acetyl-CoA, which supplements the TCA cycle for energy supply. Hepatocellular carcinoma cells exhibit high expression of CPT1/2 and CACT, enhancing FAO to adapt to hypoxic environments. 11. Glutamine metabolic compensation. Cytoplasmic glutamine is converted to glutamic acid by GLS (which is highly expressed in hepatocellular carcinoma). Glutamic acid then enters mitochondria and is converted to α-KG via GDH or ALT/AST, replenishing the TCA cycle and further promoting glutamine metabolism. In addition, NH4+ generated from glutamine metabolism participate in nucleotide synthesis. (D) Calcium homeostasis imbalance and abnormal apoptosis regulation involve steps 12–15, as follows: 12. Enhanced cytoplasmic calcium influx. Abnormal activation of exogenous VOCs and endogenous ROCs leads to increased calcium ions entering the cytoplasm, which further enter the mitochondrial matrix through VADC channels. 13. Endoplasmic reticulum-mitochondria calcium transfer. MAMs form high-calcium microdomains. IP3R on the endoplasmic reticulum directly binds to VDAC1 on the outer mitochondrial membrane, efficiently transferring Ca2+ to the mitochondrial intermembrane space, which is then transported to the matrix via MCU on the inner membrane. This process is enhanced in hepatocellular carcinoma cells due to abnormal MAMs structure. 14. Dysfunction of calcium exchangers. NCLX (sodium-calcium exchanger) on the inner mitochondrial membrane relies on the Na+ gradient to efflux Ca2+ from the matrix, while LETM1 (calcium-hydrogen exchanger) assists in Ca2+ efflux depending on the proton gradient. However, the Na+ gradient (due to Na+-K+-ATPase inhibition) and proton gradient (due to respiratory chain defects) are disrupted in hepatocellular carcinoma cells, resulting in impaired Ca2+ efflux and matrix calcium overload. 15. MPTP opening and apoptotic escape. Matrix calcium overload and ROS accumulation jointly activate the mPTP, leading to loss of ΔΨm, mitochondrial swelling, and release of apoptotic factors, such as cytochrome c, AIF, and SMAC/DIABLO. These factors activate the caspase cascade in normal cells, but hepatocellular carcinoma cells inhibit this process by overexpressing Bcl-2/Bcl-xL and simultaneously activate the NF-κB pathway to promote survival, achieving apoptotic escape. In conclusion, mitochondrial dysfunction in hepatocellular carcinoma cells induces ROS accumulation, ATP deficiency, and loss of ΔΨm through four major mechanisms (abnormal autophagy, oxidative stress, metabolic reprogramming, and calcium homeostasis imbalance). These changes further activate pathways, such as HIF-1α (which promotes angiogenesis) and NF-κB (which triggers the release of inflammatory factors). In addition, by inhibiting caspase activity and enhancing anti-apoptotic signals, the pathways ultimately facilitate tumor proliferation, invasion, and drug resistance. It can be concluded that the oxidative stress of the patient with liver cancer increases, the electron transport chain decreases, and some membrane potential changes will increase Cytochrome c and calcium ions, which will make the mitochondria lose normal function and aggravate the course of liver cancer. α-KG, α-ketoglutarate; ACS, acyl-CoA synthetase; AIF, apoptosis-inducing factor; ALT, alanine aminotransferase; AST, aspartate aminotransferase; ATP, adenosine triphosphate; Bak, Bcl-2 antagonist/killer; Bax, Bcl-2-associated X protein; Bcl-2, B-cell lymphoma 2; Bcl-xL, B-cell lymphoma-extra large; BNIP3, Bcl-2/adenovirus E1B 19 kDa protein-interacting protein 3; CACT, carnitine-acylcarnitine translocase; CAT, catalase; CPT1, carnitine palmitoyltransferase 1; CPT2, carnitine palmitoyltransferase 2; ΔΨm, mitochondrial membrane potential; FAO, fatty acid oxidation; Fe2+, ferrous ion; Fe-S, iron-sulfur cluster; FUNDC1, FUN14 domain-containing protein 1; GDH, glutamate dehydrogenase; GLUT1, glucose transporter 1; GLUT2, glucose transporter 2; GLUTs, glucose transporters; GPX, glutathione peroxidase; GLS1, glutaminase 1; H2O2, hydrogen peroxide; HIF-1α, hypoxia-inducible factor 1α; •OH, hydroxyl radical; IL-1β, interleukin-1β; IL-18, interleukin-18; IP3R, inositol 1,4,5-trisphosphate receptor; LETM1, leucine zipper-EF-hand containing transmembrane protein 1; LCFAs, long-chain fatty acids; LC3, microtubule-associated protein 1 light chain 3; MAMs, mitochondria-associated endoplasmic reticulum membranes; MCU, mitochondrial calcium uniporter; MOMP, mitochondrial outer membrane permeabilization; mPTP, mitochondrial permeability transition pore; mtDNA, mitochondrial DNA; MFN2, mitofusin 2; Na+-K+-ATPase, sodium-potassium ATPase; NADPH, nicotinamide adenine dinucleotide phosphate; NF-κB, nuclear factor-kappa B; NH4+, ammonium ion; NCLX, sodium-calcium exchanger; NDP52, nuclear dot protein 52 kDa; NO, nitric oxide; X, BNIP3-like protein; OMM, outer mitochondrial membrane; ONOO−, peroxynitrite; OPTN, optineurin; O2−, superoxide anion; PINK1, PTEN-induced kinase 1; PRDX, peroxiredoxin; RNS, reactive nitrogen species; ROCs, receptor-operated calcium channels; ROS, reactive oxygen species; SOD1, superoxide dismutase 1; SOD2, superoxide dismutase 2; SMAC/DIABLO, second mitochondria-derived activator of caspases/direct IAP-binding protein with low pI; TCA, tricarboxylic acid cycle; VADC, voltage-dependent anion channel; VDAC1, voltage-dependent anion channel 1; VOCs, voltage-operated calcium channels
